Ortholog: membrane-bound ghrelin O-acyltransferase
KEGG ortholog K13518
Symbol: MBOAT4
EC: 2.3.1.-

Genes in model organisms:
  Homo sapiens (human): MBOAT4
